MNXR162023: Phospholipid: diacylglycerol acyltransferase (16:0/16:1(9Z)/16:0)

Reaction: 1,2-Diacyl-sn-glycerol(16:0/16:1(9Z)) (MNXM1091511) + Phosphatidylethanolamine(18:1(9Z)/16:0) (MNXM1093876) = Triacylglycerol (16:0/16:1(9Z)/16:0) (MNXM1094176) + 1-Oleoylglycerophosphoethanolamine (Delta 9) (MNXM9584)
Not balanced or not checked.
Compounds:
- 1,2-Diacyl-sn-glycerol(16:0/16:1(9Z)) (MNXM1091511; biggM:12dgr1601619Z)
- Phosphatidylethanolamine(18:1(9Z)/16:0) (MNXM1093876; biggM:pe1819Z160)
- Triacylglycerol (16:0/16:1(9Z)/16:0) (MNXM1094176; biggM:tag1601619Z160)
- 1-Oleoylglycerophosphoethanolamine (Delta 9) (MNXM9584; biggM:peole_hs), C23H46NO7P, charge 0, SMILES CCCCCCCC/C=C/CCCCCCCC(=O)OCC(O)COP(=O)(O)OCCN

The same reaction in each source database:
- BiGG PLDAGAT_PALM_HDE_PALM_PE_13_c (Phospholipid: diacylglycerol acyltransferase (16:0/16:1(9Z)/16:0)): 1-Acyl-sn-glycero-3-phosphoethanolamine (n-C18:1) + Triacylglycerol (16:0/16:1(9Z)/16:0) = 1,2-Diacyl-sn-glycerol(16:0/16:1(9Z)) + Phosphatidylethanolamine(18:1(9Z)/16:0)
